MNXR159785: Nitrite ABC ATPase (uptake, periplasm)

Reaction: nitrite [side 1] + H(+) [side 1] + ADP [side 1] + phosphate [side 1] = nitrite [side 2] + ATP [side 1] + H2O [side 1]
Mass and charge balanced. Transport between compartments.

The same reaction in each source database:
- BiGG NO2tabcpp (Nitrite ABC ATPase (uptake, periplasm)): ADP C10H12N5O10P2 [cytosol] + H+ [cytosol] + Nitrite [cytosol] + Phosphate [cytosol] = ATP C10H12N5O13P3 [cytosol] + H2O H2O [cytosol] + Nitrite [periplasm]
